MNXR183775: reaction in the MetaNetX namespace

Reaction: Bmp1-monobromopyrrole-2-carboxylate (MNXM1101034) + FADH2 (MNXM1105762) + 3 H(+) (MNXM1) + O2 (MNXM735438) + bromide (MNXM740736) = Bmp1-dibromopyrrole-2-carboxylate (MNXM1101037) + FAD (MNXM1364149) + 2 H2O (WATER)
Mass and charge balanced.
Compounds:
- Bmp1-monobromopyrrole-2-carboxylate (MNXM1101034; seedM:cpd36527), C19H28BrN4O9PS*2, charge 0, SMILES [*][NH2+][C@@H](COP(=O)([O-])OCC(C)(C)[C@@H](O)C(=O)NCCC(=O)NCCSC(=O)C1=CC=C(Br)N1)C([*])=O
- FADH2 (MNXM1105762; chebi:58307), C27H33N9O15P2, charge -2, SMILES CC1=CC2=C(C=C1C)N(C[C@H](O)[C@H](O)[C@H](O)COP(=O)([O-])OP(=O)([O-])OC[C@H]1O[C@@H](N3C=NC4=C3N=CN=C4N)[C@H](O)[C@@H]1O)C1=C(N2)C(=O)NC(=O)N1
- H(+) (MNXM1; mnx:PROTON), H, charge 1, SMILES [H+]
- O2 (MNXM735438; chebi:15379), O2, charge 0, SMILES O=O
- bromide (MNXM740736; chebi:15858), Br, charge -1, SMILES [Br-]
- Bmp1-dibromopyrrole-2-carboxylate (MNXM1101037; seedM:cpd36542), C19H27Br2N4O9PS*2, charge 0, SMILES [*][NH2+][C@@H](COP(=O)([O-])OCC(C)(C)[C@@H](O)C(=O)NCCC(=O)NCCSC(=O)C1=CC(Br)=C(Br)N1)C([*])=O
- FAD (MNXM1364149; chebi:57692), C27H33N9O15P2, charge 0, SMILES CC1=CC2=C(C=C1C)N(C[C@H](O)[C@H](O)[C@H](O)COP(=O)(O)OP(=O)(O)OC[C@H]1O[C@@H](N3C=NC4=C3N=CN=C4N)[C@H](O)[C@@H]1O)C1=NC(=O)NC(=O)C1=N2
- H2O (WATER; mnx:WATER), H2O, charge 0, SMILES [H]O[H]

The same reaction in each source database:
- ModelSEED rxn40968: O2 + H+ + HBr + FADH2 + Bmp1-monobromopyrrole-2-carboxylate = 2 H2O + FAD + Bmp1-dibromopyrrole-2-carboxylate
